MYLIP (Homo sapiens): relations recorded in Comparative Toxicogenomics Database
Pathway Commons computed the links between genes from records about chemicals. Many just mean that two genes share a chemical or a treatment in the cited papers.

MYLIP has its expression controlled by CGA [PMID 29366778]; NOG [PMID 27188386]; PON1 [PMID 21673326].
MYLIP is affected by (-)-epigallocatechin 3-gallate [PMID 22079256]; 17beta-estradiol [PMID 19167446]; 2,3,7,8-tetrachlorodibenzodioxine [PMID 21802500, 32109520]; 2-methylcholine [PMID 21179406]; 5-fluorouracil [PMID 16584549]; 8-Br-cAMP [PMID 22079614]; Archazolid B [PMID 25218289]; CGP 52608 [PMID 28238834]; Copper [PMID 20971185, 24690739]; Enterolactone [PMID 19167446]; GW 3965 [PMID 27598782]; GW 4064 [PMID 31437187]; Lactic Acid [PMID 30851411]; Licochalcone B [PMID 33647349]; Zinc deficiency [PMID 18593933]; acrylamide [PMID 32763439]; afimoxifene [PMID 16849584]; aflatoxin B1 [PMID 27153756]; all-trans-retinoic acid [PMID 20530235, 21934132]; aristolochic acid A [PMID 33212167]; atrazine [PMID 22378314, 25929836]; belinostat [PMID 26272509, 27188386]; benzo[a]pyrene [PMID 20064835, 21802500, 22228805, 22316170, 27901495]; benzo[a]pyrene diol epoxide I [PMID 20018196, 20382639]; bis(2-ethylhexyl) phthalate [PMID 37536456].
MYLIP is affected by cadmium atom [PMID 21120746]; calcitriol [PMID 16002434]; chloropicrin [PMID 26352163]; chromium(6+) [PMID 30690063]; copper(II) sulfate [PMID 19549813]; coumestrol [PMID 19167446]; cyclosporin A [PMID 25562108]; cytarabine [PMID 21198554]; disulfiram [PMID 24690739]; dorsomorphin [PMID 27188386]; doxorubicin [PMID 25896364, 29803840]; entinostat [PMID 26272509, 27188386]; ethyl methanesulfonate [PMID 23649840]; formaldehyde [PMID 20655997, 23649840]; genistein [PMID 18847459]; hydroquinone [PMID 31256213]; lead(0) [PMID 22313790, 28903495]; methyl methanesulfonate [PMID 23649840]; methylisothiazolinone [PMID 31629900]; methylmercury chloride [PMID 28001369]; nickel sulfate [PMID 22714537]; p-chloromercuribenzoic acid [PMID 26272509, 27188386]; panobinostat [PMID 26272509, 27188386]; paracetamol [PMID 21420995, 29067470, 33387578]; potassium chromate [PMID 22079256, 22714537].
MYLIP is affected by progesterone [PMID 18037150, 21795739]; quercetin [PMID 21632981]; sodium dichromate [PMID 17685462]; sunitinib [PMID 31533062]; temozolomide [PMID 31758290]; trichostatin A [PMID 24935251, 26272509, 27188386]; triclosan [PMID 30510588]; tunicamycin [PMID 22378314]; urethane [PMID 28818685]; valproic acid [PMID 17292431, 19136453, 21427059, 23179753, 24383497, 24935251 and 5 more].
MYLIP is in a complex with RORA.